Relations of Homo sapiens DEFB103B in Comparative Toxicogenomics Database, through Pathway Commons

DEFB103B is affected by Copper [PMID 24690739]; Lactic Acid [PMID 30851411]; copper(II) sulfate [PMID 19549813]; disulfiram [PMID 24690739]; valproic acid [PMID 29154799].